MNXR193344: enoyl-[acyl-carrier-protein] reductase (NADH)

Reaction: NADH (MNXM10) + a (2E)-12-methyltridec-2-enoyl-[acp] (MNXM1133786) + H(+) (MNXM1) = a 12-methyltridecanoyl-[acp] (MNXM1133788) + NAD(+) (MNXM8)
Mass and charge balanced.
Compounds:
- NADH (MNXM10; chebi:57945), C21H27N7O14P2, charge -2, SMILES NC(=O)C1=CN([C@@H]2O[C@H](COP(=O)([O-])OP(=O)([O-])OC[C@H]3O[C@@H](N4C=NC5=C4N=CN=C5N)[C@H](O)[C@@H]3O)[C@@H](O)[C@H]2O)C=CC1
- a (2E)-12-methyltridec-2-enoyl-[acp] (MNXM1133786; metacycM:12-Methyltridec-2-enoyl-ACPs), C28H49N3O9PS*2, charge -1, SMILES [*]N[C@@H](COP(=O)([O-])OCC(C)(C)[C@@H](O)C(=O)NCCC(=O)NCCSC(=O)/C=C/CCCCCCCCC(C)C)C([*])=O
- H(+) (MNXM1; mnx:PROTON), H, charge 1, SMILES [H+]
- a 12-methyltridecanoyl-[acp] (MNXM1133788; metacycM:12-methyltridecanoyl-ACPs), C28H51N3O9PS*2, charge -1, SMILES [*]N[C@@H](COP(=O)([O-])OCC(C)(C)[C@@H](O)C(=O)NCCC(=O)NCCSC(=O)CCCCCCCCCCC(C)C)C([*])=O
- NAD(+) (MNXM8; chebi:57540), C21H26N7O14P2, charge -1, SMILES NC(=O)C1=CC=C[N+]([C@@H]2O[C@H](COP(=O)([O-])OP(=O)([O-])OC[C@H]3O[C@@H](N4C=NC5=C4N=CN=C5N)[C@H](O)[C@@H]3O)[C@@H](O)[C@H]2O)=C1
EC numbers: 1.3.1.9 (enoyl-[acyl-carrier-protein] reductase (NADH))

The same reaction in each source database:
- MetaCyc RXN-21699: a 12-methyltridecanoyl-[acp] + NAD+ <= a (2E)-12-methyltridec-2-enoyl-[acp] + NADH + H+
